# Dysf
Organism: Mus musculus
Protein name: Dysferlin

Ligands in cell-cell communication lists:
1. Anxa1 (Annexin A1): listed by Baccin 2020, Cain 2020, CellTalkDB, LIANA mouse consensus, Skelly 2018; secreted ligand; curators' verdict: not expressed; PMID 14506282
2. Qdpr (Dihydropteridine reductase): listed by Cain 2020, LIANA mouse consensus, Skelly 2018